MNXR196477: C5a peptidase

Reaction: a complement component C5a + H2O = a cleaved C5a anaphylatoxin (inactivated)
Not balanced or not checked.
Compounds:
- a complement component C5a (MNXM1566273; metacycM:C5a-Proteins)
- H2O (WATER; mnx:WATER), H2O, charge 0, SMILES [H]O[H]
- a cleaved C5a anaphylatoxin (inactivated) (MNXM19449; metacycM:MONOMER-12982)
EC numbers: 3.4.21.110 (C5a peptidase)

The same reaction in each source database:
- MetaCyc 3.4.21.110-RXN: H2O + a complement component C5a => a cleaved C5a anaphylatoxin (inactivated)
